A human gene variant entry

[Networks]
Neuroactive ligand signaling (nt06544)

[Diseases]
Neurodevelopmental disorder with or without seizures and gait abnormalities (H02888)

Name of this variant: GRIA4 mutation
KEGG variant 2893v1, Homo sapiens
Type: Loss of function
Gene: GRIA4  glutamate receptor 4 isoform 1 precursor

[References]
Martin S et al. De Novo Variants in GRIA4 Lead to Intellectual Disability with or without Seizures and Gait Abnormalities. Am J Hum Genet 101:1013-1020 (2017) PMID:29220673
